Automatic matches of the figure's words to Homo sapiens gene names (unchecked): GPRC6A, DUOX2, DUOX1, DUOXA2, DUOXA1

Caption: Proposed model for the function of Tanshinone in androgenetic alopecia. The binding of testosterone to GPRC6A triggers downstream signaling pathway involving intracellular calcium mobilization and Nox activation. Nox-mediated ROS generation induces apoptosis of keratinocytes. Tanshinone suppresses Nox activity, ultimately inhibiting hair loss
Paper: Tanshinone, a Natural NADPH Oxidase Inhibitor, Mitigates Testosterone-Induced Hair Loss. Yeo Kyu Hur, et al. Biomol Ther (Seoul). 2025 Jan 1;33(1). PMC11704410, F7
Pathway figure: The function of Tanshinone in androgenetic alopecia
